Enzyme: IKKA (component of inhibitor of nuclear factor kappa B kinase complex)
Species: Homo sapiens
Database: iPTMnet

Substrates (phosphorylation sites) (5):
- AMBRA1 (autophagy and beclin 1 regulator 1): S1043 (UniProt); PMID 30217973
- CREBBP (CREB binding lysine acetyltransferase): S1382 (UniProt); S1386 (UniProt); PMID 17434128
- NFKBIA (NFKB inhibitor alpha): S32 (UniProt); S36 (UniProt); PMID 10329681
- RIPK1 (receptor interacting serine/threonine kinase 1): S25 (UniProt); S6 (UniProt); PMID 18408713
- TAX1BP1 (Tax1 binding protein 1): S593 (UniProt); S666 (UniProt); PMID 21765415
